OptFlux repository model iAbaylyiV4: D-gluconate degradation
Organism: Acinetobacter baylyi ADP1
1 reaction and 1 gene.
The model file names no subsystems; reactions are grouped by the subsystem or pathway that their identifiers have in BiGG, VMH, KEGG or MetaCyc, so a group may be only a fragment of its pathway.

reaction | equation | compartment | EC | gene rule | PMID
GLUCONOKIN-RXN: gluconokinase | gluconate + atp <=> 6-phospho-gluconate + adp | cytosol | - | ACIAD_RS02480 [ACIAD0545] | -